MNXR196736: reaction in the MetaNetX namespace

Reaction: 3,5-dioxodecanoyl-CoA (MNXM1372598) = 4-hydroxy-6-pentylpyran-2-one (MNXM22179) + CoA (MNXM727276)
Mass and charge balanced.
Compounds:
- 3,5-dioxodecanoyl-CoA (MNXM1372598; seedM:cpd31921), C31H46N7O19P3S, charge -4, SMILES CCCCCC(O)=CC(=O)CC(=O)SCCNC(=O)CCNC(=O)[C@H](O)C(C)(C)COP(=O)([O-])OP(=O)([O-])OC[C@H]1O[C@@H](N2C=NC3=C(N)N=CN=C32)[C@H](O)[C@@H]1OP(=O)([O-])[O-]
- 4-hydroxy-6-pentylpyran-2-one (MNXM22179; chebi:66958), C10H14O3, charge 0, SMILES CCCCCC1=CC(O)=CC(=O)O1
- CoA (MNXM727276; chebi:57287), C21H32N7O16P3S, charge -4, SMILES CC(C)(COP(=O)([O-])OP(=O)([O-])OC[C@H]1O[C@@H](N2C=NC3=C2N=CN=C3N)[C@H](O)[C@@H]1OP(=O)([O-])[O-])[C@@H](O)C(=O)NCCC(=O)NCCS

The same reaction in each source database:
- ModelSEED rxn43626: 3,5-dioxodecanoyl-CoA = CoA + triketide pyrone
